Vrk1 (vaccinia related kinase 1)
Mus musculus, PhosphoSitePlus regulatory sites

Protein type: EC 2.7.11.1; KINASE; Kinase, protein; Protein kinase, CK1; Protein kinase, Ser/Thr (non-receptor)
UniProt: Q80X41

Modified sites with a known effect (1):
- S355 phosphorylation: SVKTRPAsKKRKKEA | function: enzymatic activity, inhibited | process: cell cycle regulation; apoptosis, altered | PMID 21346188
